Pathway: adenosylcobalamin biosynthesis
Organism: Rubrobacter xylanophilus (strain DSM 9941 / JCM 11954 / NBRC 16129 / PRD-1)

Class: Cofactor biosynthesis

Sub-pathway: cob(II)yrinate a,c-diamide from sirohydrochlorin (anaerobic route)
Step 6 of 10: Cobalt-precorrin-5B C(1)-methyltransferase, gene cbiD (Rxyl_0641), UniProt Q1AYB7, EC 2.1.1.195
  Co-precorrin-5B + S-adenosyl-L-methionine = Co-precorrin-6A + S-adenosyl-L-homocysteine [RHEA:26285]
  Function: Catalyzes the methylation of C-1 in cobalt-precorrin-5B to form cobalt-precorrin-6A.
  Evidence for the pathway: by sequence model
